PathWhiz transport with no transporter recorded (Bos taurus)

PE(18:1(11Z)/18:2(9Z,12Z)): Endoplasmic Reticulum Membrane <=> Mitochondrial Inner Membrane
PS(18:1(11Z)/18:3(6Z,9Z,12Z)): Endoplasmic Reticulum Membrane => Mitochondrial Inner Membrane
PE(18:1(11Z)/18:3(6Z,9Z,12Z)): Endoplasmic Reticulum Membrane <=> Mitochondrial Inner Membrane
PS(18:1(11Z)/18:3(9Z,12Z,15Z)): Endoplasmic Reticulum Membrane => Mitochondrial Inner Membrane
PE(18:1(11Z)/18:3(9Z,12Z,15Z)): Endoplasmic Reticulum Membrane <=> Mitochondrial Inner Membrane
PS(18:1(11Z)/18:4(6Z,9Z,12Z,15Z)): Endoplasmic Reticulum Membrane => Mitochondrial Inner Membrane
PE(18:1(11Z)/18:4(6Z,9Z,12Z,15Z)): Endoplasmic Reticulum Membrane <=> Mitochondrial Inner Membrane
PS(18:1(11Z)/20:0): Endoplasmic Reticulum Membrane => Mitochondrial Inner Membrane
PE(18:1(11Z)/20:0): Endoplasmic Reticulum Membrane <=> Mitochondrial Inner Membrane
PS(18:1(11Z)/20:1(11Z)): Endoplasmic Reticulum Membrane => Mitochondrial Inner Membrane
PE(18:1(11Z)/20:1(11Z)): Endoplasmic Reticulum Membrane <=> Mitochondrial Inner Membrane
PS(18:1(11Z)/20:2(11Z,14Z)): Endoplasmic Reticulum Membrane => Mitochondrial Inner Membrane
PE(18:1(11Z)/20:2(11Z,14Z)): Endoplasmic Reticulum Membrane <=> Mitochondrial Inner Membrane
PS(18:1(11Z)/20:3(5Z,8Z,11Z)): Endoplasmic Reticulum Membrane => Mitochondrial Inner Membrane
PE(18:1(11Z)/20:3(5Z,8Z,11Z)): Endoplasmic Reticulum Membrane <=> Mitochondrial Inner Membrane
PS(18:1(11Z)/20:3(8Z,11Z,14Z)): Endoplasmic Reticulum Membrane => Mitochondrial Inner Membrane
PE(18:1(11Z)/20:3(8Z,11Z,14Z)): Endoplasmic Reticulum Membrane <=> Mitochondrial Inner Membrane
PS(18:1(11Z)/20:4(5Z,8Z,11Z,14Z)): Endoplasmic Reticulum Membrane => Mitochondrial Inner Membrane
PE(18:1(11Z)/20:4(5Z,8Z,11Z,14Z)): Endoplasmic Reticulum Membrane <=> Mitochondrial Inner Membrane
PS(18:1(11Z)/20:4(8Z,11Z,14Z,17Z)): Endoplasmic Reticulum Membrane => Mitochondrial Inner Membrane
PE(18:1(11Z)/20:4(8Z,11Z,14Z,17Z)): Endoplasmic Reticulum Membrane <=> Mitochondrial Inner Membrane
PS(18:1(11Z)/20:5(5Z,8Z,11Z,14Z,17Z)): Endoplasmic Reticulum Membrane => Mitochondrial Inner Membrane
PE(18:1(11Z)/20:5(5Z,8Z,11Z,14Z,17Z)): Endoplasmic Reticulum Membrane <=> Mitochondrial Inner Membrane
PS(18:1(11Z)/22:0): Endoplasmic Reticulum Membrane => Mitochondrial Inner Membrane
PE(18:1(11Z)/22:0): Endoplasmic Reticulum Membrane <=> Mitochondrial Inner Membrane
PS(18:1(11Z)/22:1(13Z)): Endoplasmic Reticulum Membrane => Mitochondrial Inner Membrane
PE(18:1(11Z)/22:1(13Z)): Endoplasmic Reticulum Membrane <=> Mitochondrial Inner Membrane
PS(18:1(11Z)/22:2(13Z,16Z)): Endoplasmic Reticulum Membrane => Mitochondrial Inner Membrane
PE(18:1(11Z)/22:2(13Z,16Z)): Endoplasmic Reticulum Membrane <=> Mitochondrial Inner Membrane
PS(18:1(11Z)/22:4(7Z,10Z,13Z,16Z)): Endoplasmic Reticulum Membrane => Mitochondrial Inner Membrane; 1-Acyl-sn-glycerol 3-phosphate : Mitochondrial Outer Membrane => Endoplasmic Reticulum Membrane (Diffusion)
PE(18:1(11Z)/22:4(7Z,10Z,13Z,16Z)): Endoplasmic Reticulum Membrane <=> Mitochondrial Inner Membrane
PS(18:1(11Z)/22:5(4Z,7Z,10Z,13Z,16Z)): Endoplasmic Reticulum Membrane => Mitochondrial Inner Membrane
PE(18:1(11Z)/22:5(4Z,7Z,10Z,13Z,16Z)): Endoplasmic Reticulum Membrane <=> Mitochondrial Inner Membrane
PS(18:1(11Z)/22:5(7Z,10Z,13Z,16Z,19Z)): Endoplasmic Reticulum Membrane => Mitochondrial Inner Membrane
PE(18:1(11Z)/22:5(7Z,10Z,13Z,16Z,19Z)): Endoplasmic Reticulum Membrane <=> Mitochondrial Inner Membrane
PS(18:1(11Z)/22:6(4Z,7Z,10Z,13Z,16Z,19Z)): Endoplasmic Reticulum Membrane => Mitochondrial Inner Membrane
PE(18:1(11Z)/22:6(4Z,7Z,10Z,13Z,16Z,19Z)): Endoplasmic Reticulum Membrane <=> Mitochondrial Inner Membrane
PS(18:1(11Z)/24:0): Endoplasmic Reticulum Membrane => Mitochondrial Inner Membrane
PE(18:1(11Z)/24:0): Endoplasmic Reticulum Membrane <=> Mitochondrial Inner Membrane
PS(18:1(11Z)/24:1(15Z)): Endoplasmic Reticulum Membrane => Mitochondrial Inner Membrane
PE(18:1(11Z)/24:1(15Z)): Endoplasmic Reticulum Membrane <=> Mitochondrial Inner Membrane
PS(18:1(9Z)/18:1(9Z)): Endoplasmic Reticulum Membrane => Mitochondrial Inner Membrane
PE(18:1(9Z)/18:1(9Z)): Endoplasmic Reticulum Membrane <=> Mitochondrial Inner Membrane
PS(18:1(9Z)/18:2(9Z,12Z)): Endoplasmic Reticulum Membrane => Mitochondrial Inner Membrane
PE(18:1(9Z)/18:2(9Z,12Z)): Endoplasmic Reticulum Membrane <=> Mitochondrial Inner Membrane
PS(18:1(9Z)/18:3(6Z,9Z,12Z)): Endoplasmic Reticulum Membrane => Mitochondrial Inner Membrane
PE(18:1(9Z)/18:3(6Z,9Z,12Z)): Endoplasmic Reticulum Membrane <=> Mitochondrial Inner Membrane
PS(18:1(9Z)/18:3(9Z,12Z,15Z)): Endoplasmic Reticulum Membrane => Mitochondrial Inner Membrane
PE(18:1(9Z)/18:3(9Z,12Z,15Z)): Endoplasmic Reticulum Membrane <=> Mitochondrial Inner Membrane
PS(18:1(9Z)/18:4(6Z,9Z,12Z,15Z)): Endoplasmic Reticulum Membrane => Mitochondrial Inner Membrane
PE(18:1(9Z)/18:4(6Z,9Z,12Z,15Z)): Endoplasmic Reticulum Membrane <=> Mitochondrial Inner Membrane
PS(18:1(9Z)/20:0): Endoplasmic Reticulum Membrane => Mitochondrial Inner Membrane
PE(18:1(9Z)/20:0): Endoplasmic Reticulum Membrane <=> Mitochondrial Inner Membrane
PS(18:1(9Z)/20:1(11Z)): Endoplasmic Reticulum Membrane => Mitochondrial Inner Membrane
PE(18:1(9Z)/20:1(11Z)): Endoplasmic Reticulum Membrane <=> Mitochondrial Inner Membrane
PS(18:1(9Z)/20:2(11Z,14Z)): Endoplasmic Reticulum Membrane => Mitochondrial Inner Membrane
PE(18:1(9Z)/20:2(11Z,14Z)): Endoplasmic Reticulum Membrane <=> Mitochondrial Inner Membrane
PS(18:1(9Z)/20:3(5Z,8Z,11Z)): Endoplasmic Reticulum Membrane => Mitochondrial Inner Membrane
PE(18:1(9Z)/20:3(5Z,8Z,11Z)): Endoplasmic Reticulum Membrane <=> Mitochondrial Inner Membrane
PS(18:1(9Z)/20:3(8Z,11Z,14Z)): Endoplasmic Reticulum Membrane => Mitochondrial Inner Membrane
PE(18:1(9Z)/20:3(8Z,11Z,14Z)): Endoplasmic Reticulum Membrane <=> Mitochondrial Inner Membrane
PS(18:1(9Z)/20:4(5Z,8Z,11Z,14Z)): Endoplasmic Reticulum Membrane => Mitochondrial Inner Membrane
PE(18:1(9Z)/20:4(5Z,8Z,11Z,14Z)): Endoplasmic Reticulum Membrane <=> Mitochondrial Inner Membrane
PS(18:1(9Z)/20:4(8Z,11Z,14Z,17Z)): Endoplasmic Reticulum Membrane => Mitochondrial Inner Membrane
PE(18:1(9Z)/20:4(8Z,11Z,14Z,17Z)): Endoplasmic Reticulum Membrane <=> Mitochondrial Inner Membrane
PS(18:1(9Z)/20:5(5Z,8Z,11Z,14Z,17Z)): Endoplasmic Reticulum Membrane => Mitochondrial Inner Membrane
PE(18:1(9Z)/20:5(5Z,8Z,11Z,14Z,17Z)): Endoplasmic Reticulum Membrane <=> Mitochondrial Inner Membrane
PS(18:1(9Z)/22:0): Endoplasmic Reticulum Membrane => Mitochondrial Inner Membrane
PE(18:1(9Z)/22:0): Endoplasmic Reticulum Membrane <=> Mitochondrial Inner Membrane
PS(18:1(9Z)/22:1(13Z)): Endoplasmic Reticulum Membrane => Mitochondrial Inner Membrane
PE(18:1(9Z)/22:1(13Z)): Endoplasmic Reticulum Membrane <=> Mitochondrial Inner Membrane
PS(18:1(9Z)/22:2(13Z,16Z)): Endoplasmic Reticulum Membrane => Mitochondrial Inner Membrane
PE(18:1(9Z)/22:2(13Z,16Z)): Endoplasmic Reticulum Membrane <=> Mitochondrial Inner Membrane
PS(18:1(9Z)/22:4(7Z,10Z,13Z,16Z)): Endoplasmic Reticulum Membrane => Mitochondrial Inner Membrane
PE(18:1(9Z)/22:4(7Z,10Z,13Z,16Z)): Endoplasmic Reticulum Membrane <=> Mitochondrial Inner Membrane
PS(18:1(9Z)/22:5(4Z,7Z,10Z,13Z,16Z)): Endoplasmic Reticulum Membrane => Mitochondrial Inner Membrane
PE(18:1(9Z)/22:5(4Z,7Z,10Z,13Z,16Z)): Endoplasmic Reticulum Membrane <=> Mitochondrial Inner Membrane
PS(18:1(9Z)/22:5(7Z,10Z,13Z,16Z,19Z)): Endoplasmic Reticulum Membrane => Mitochondrial Inner Membrane
PE(18:1(9Z)/22:5(7Z,10Z,13Z,16Z,19Z)): Endoplasmic Reticulum Membrane <=> Mitochondrial Inner Membrane
PS(18:1(9Z)/22:6(4Z,7Z,10Z,13Z,16Z,19Z)): Endoplasmic Reticulum Membrane => Mitochondrial Inner Membrane
PE(18:1(9Z)/22:6(4Z,7Z,10Z,13Z,16Z,19Z)): Endoplasmic Reticulum Membrane <=> Mitochondrial Inner Membrane
PS(18:1(9Z)/24:0): Endoplasmic Reticulum Membrane => Mitochondrial Inner Membrane
PE(18:1(9Z)/24:0): Endoplasmic Reticulum Membrane <=> Mitochondrial Inner Membrane
PS(18:1(9Z)/24:1(15Z)): Endoplasmic Reticulum Membrane => Mitochondrial Inner Membrane; LysoPA(16:0/0:0): Mitochondrial Outer Membrane => Endoplasmic Reticulum Membrane
PE(18:1(9Z)/24:1(15Z)): Endoplasmic Reticulum Membrane <=> Mitochondrial Inner Membrane
PS(18:2(9Z,12Z)/18:2(9Z,12Z)): Endoplasmic Reticulum Membrane => Mitochondrial Inner Membrane
PE(18:2(9Z,12Z)/18:2(9Z,12Z)): Endoplasmic Reticulum Membrane <=> Mitochondrial Inner Membrane
PS(18:2(9Z,12Z)/18:3(6Z,9Z,12Z)): Endoplasmic Reticulum Membrane => Mitochondrial Inner Membrane
PE(18:2(9Z,12Z)/18:3(6Z,9Z,12Z)): Endoplasmic Reticulum Membrane <=> Mitochondrial Inner Membrane
PS(18:2(9Z,12Z)/18:3(9Z,12Z,15Z)): Endoplasmic Reticulum Membrane => Mitochondrial Inner Membrane
PE(18:2(9Z,12Z)/18:3(9Z,12Z,15Z)): Endoplasmic Reticulum Membrane <=> Mitochondrial Inner Membrane
PS(18:2(9Z,12Z)/18:4(6Z,9Z,12Z,15Z)): Endoplasmic Reticulum Membrane => Mitochondrial Inner Membrane